quercetin 3-O-beta-(2''-galloyl)-rhamnopyranoside
Homo sapiens, Comparative Toxicogenomics Database, MeSH C523166

Quercetin 3-O-beta-(2''-galloyl)-rhamnopyranoside results in decreased susceptibility to protein:
- TNFSF10 (PMID 23711929)

Interactions in context:
- quercetin 3-O-beta-(2''-galloyl)-rhamnopyranoside inhibits the reaction [TNFSF10 protein results in increased expression of BAX protein] (PMID 23711929)
- quercetin 3-O-beta-(2''-galloyl)-rhamnopyranoside inhibits the reaction [TNFSF10 protein results in decreased expression of BCL2 protein] (PMID 23711929)
- quercetin 3-O-beta-(2''-galloyl)-rhamnopyranoside inhibits the reaction [TNFSF10 protein results in decreased expression of BCL2L1 protein] (PMID 23711929)
- quercetin 3-O-beta-(2''-galloyl)-rhamnopyranoside inhibits the reaction [TNFSF10 protein results in decreased expression of BID protein] (PMID 23711929)
- quercetin 3-O-beta-(2''-galloyl)-rhamnopyranoside inhibits the reaction [TNFSF10 protein results in decreased expression of BIRC5 protein] (PMID 23711929)
- quercetin 3-O-beta-(2''-galloyl)-rhamnopyranoside inhibits the reaction [25-hydroxycholesterol results in increased activity of CASP3 protein] (PMID 25845326)
- quercetin 3-O-beta-(2''-galloyl)-rhamnopyranoside inhibits the reaction [7-ketocholesterol results in increased activity of CASP3 protein] (PMID 25845326)
- quercetin 3-O-beta-(2''-galloyl)-rhamnopyranoside inhibits the reaction [TNFSF10 protein results in increased activity of CASP3 protein] (PMID 23711929)
- quercetin 3-O-beta-(2''-galloyl)-rhamnopyranoside inhibits the reaction [TNFSF10 protein results in increased activity of CASP8 protein] (PMID 23711929)
- quercetin 3-O-beta-(2''-galloyl)-rhamnopyranoside inhibits the reaction [TNFSF10 protein results in increased activity of CASP9 protein] (PMID 23711929)
- quercetin 3-O-beta-(2''-galloyl)-rhamnopyranoside inhibits the reaction [TNFSF10 protein affects the localization of CYCS protein] (PMID 23711929)
- quercetin 3-O-beta-(2''-galloyl)-rhamnopyranoside inhibits the reaction [TNFSF10 protein results in increased expression of PARP1 protein modified form] (PMID 23711929)
- quercetin 3-O-beta-(2''-galloyl)-rhamnopyranoside inhibits the reaction [TNFSF10 protein results in increased chemical synthesis of Reactive Oxygen Species] (PMID 23711929)
- quercetin 3-O-beta-(2''-galloyl)-rhamnopyranoside inhibits the reaction [TNFSF10 protein results in increased expression of TP53 protein] (PMID 23711929)
- quercetin 3-O-beta-(2''-galloyl)-rhamnopyranoside inhibits the reaction [TNFSF10 protein results in increased expression of VDAC1 protein] (PMID 23711929)

Effects on cell and tissue processes:
- quercetin 3-O-beta-(2''-galloyl)-rhamnopyranoside inhibits the reaction [25-hydroxycholesterol results in increased cell death], in Bone Marrow, Cell Line, Tumor (PMID 25845326)
- quercetin 3-O-beta-(2''-galloyl)-rhamnopyranoside inhibits the reaction [7-ketocholesterol results in increased cell death], in Bone Marrow, Cell Line, Tumor (PMID 25845326)
